Automatic matches of the figure's words to Homo sapiens gene names (unchecked): MIR21, SOCS3, TLR4, TIRAP, MYD88, TRAF6, TRAF4, SMAD3, STAT3, RELA, 108348016, CTNNB1, CCND1, BAX, CDK4, CDK6, MTOR

Caption: Diagram of the mechanism by which APS induces apoptosis in cancer cells by interfering with the cell cycle, inhibiting signal transduction pathways, and inducing apoptosis. This involves the induction of S, G2/M, and G0/G1 cell cycle arrest via the Wnt-β-catenin pathway. It is involved in the inhibition of PI3K/Akt, ERK/MAPK, and NF-κB pathways in tumor therapy and induces apoptosis in cancer cells by inhibiting the expression of Bcl-2 proteins and miRNAs and upregulating the expression of p53 proteins. Yellow represents the factor on the receptor, which is also the initiating factor of the pathway; Green represents factors on the conventional signaling pathway; Orange represents factors involved in both apoptosis and autophagy; Pink like Bax represents both apoptosis and cell cycle involvement; Earthy yellow represents cell cycle related factors; Blue represents cytokines involved in apoptosis alone. The red up arrow indicates that Astragalus polysaccharide leads to the increase of related factors, and the blue down arrow indicates that Astragalus polysaccharide leads to the decrease of related factors
Paper: Anticancer Mechanism of Astragalus Polysaccharide and Its Application in Cancer Immunotherapy. Ziqing He, et al. Pharmaceuticals (Basel). 2024 May;17(5). PMC11124422, F2
Pathway figure: Mechanism by which APS induces apoptosis in cancer cells by interfering with the cell cycle, inhibiting signal transduction pathways, and inducing apoptosis
